B3 integrin-KRAS-RalB complex drives tumor stemness and resistance to EGFR inhibition
A β3 integrin-KRAS-RalB complex drives tumor stemness and resistance to EGFR inhibition. Laetitia Seguin, et al. Nat Cell Biol. ;16(5):457-468. PMC4105198, F8

(a–b) During EGFR TKI treatment, a β3-positive cancer stem cell population is selected. Integrin β3 interacts with KRAS via Galectin-3 to promote RalB activation. RalB subsequently activates TBK1 resulting in the activation of the NFkB pathway and thereby promoting cell survival. Importantly, ligation of integrin is not required for this signaling cascade. As demonstrated the inhibition of this non-canonical pathway sensitizes β3-positive tumor cells to EGFR TKI. Targeting this pathway genetically or pharmacologically was able to reverse cancer stemness and drug resistance.

Candidate Homo sapiens genes, from OCR of the figure and alias matching: EGFR, KRAS, RALB, TBK1
